pregnenolone:NAD+ 3-oxidoreductase
KEGG reaction R02216

Equation
Pregnenolone + NAD+ <=> Progesterone + NADH + H+

Compounds
  NAD+ (C00003, C21H28N7O14P2)
  NADH (C00004, C21H29N7O14P2)
  H+ (C00080, H)
  Progesterone (C00410, C21H30O2)
  Pregnenolone (C01953, C21H32O2)

Substrate-product pairs
  NAD+ / NADH (RC00001)
  Progesterone / Pregnenolone (RC00146)

Pathways
  Steroid hormone biosynthesis (map00140)
  Metabolic pathways (map01100)

Modules
  Steroid hormone biosynthesis, cholesterol => pregnenolone => progesterone (M00107)

Enzymes
  3beta-hydroxy-Delta5-steroid dehydrogenase (EC 1.1.1.145)
  steroid Delta-isomerase (EC 5.3.3.1)

Orthologs
  3beta-hydroxy-Delta5-steroid dehydrogenase / steroid Delta-isomerase (HSD3B, K00070): human HSD3B1, HSD3B2

Comment
  3beta-hydroxysteroid dehydrogenase/ Delta5-Delta4-isomerase
  two-step reaction
